Organism: Saccharomyces cerevisiae S288C
Source: Gene Ontology annotations (SGD)

Repressed targets (2):
- CYC7 (S000000765), cytochrome c isoform 2: target of negative regulation of transcription by RNA polymerase II, mutant phenotype, PMID 1900249
- ENA1 (S000002447), Na(+)/Li(+)-exporting P-type ATPase ENA1: target of negative regulation of transcription by RNA polymerase II, mutant phenotype, PMID 9858577

Regulon: TUP1 regulon
Regulator gene: S000000680, chromatin-silencing transcriptional regulator TUP1
